Ccl28
Organism: Mus musculus
Protein name: C-C motif chemokine 28

Receptors in cell-cell communication lists:
1. Ccr3 (Probable C-C chemokine receptor type 3): listed by Baccin 2020, Cain 2020, CellChatDB v2, CellTalkDB, ConnectomeDB2025, LIANA mouse consensus, NicheNet v1, OmniPath ligrecextra, Skelly 2018, Yuzwa 2016; CCL signalling; secreted signaling; KEGG: mmu04060; inferred from the human pair; stimulation; Chemokine; secreted ligand; curators' verdict: not expressed; PMID 12538707, 10975800, 12964882, 22633458
2. Ackr2 (Atypical chemokine receptor 2): listed by Baccin 2020, Cain 2020, CellTalkDB, ConnectomeDB2025, LIANA mouse consensus, NicheNet v1, OmniPath ligrecextra, Skelly 2018, Yuzwa 2016; predicted; stimulation; Chemokine; secreted ligand; curators' verdict: not expressed; PMID 28843907, 10781587
3. Ccr10 (C-C chemokine receptor type 10): listed by Baccin 2020, CellChatDB v2, CellTalkDB, ConnectomeDB2025, LIANA mouse consensus, NicheNet v1, OmniPath ligrecextra, Skelly 2018; CCL signalling; secreted signaling; KEGG: mmu04060; stimulation; Chemokine; secreted ligand; curators' verdict: not expressed; PMID 10781587, 10975800, 22633458
4. Adra2a (Alpha-2A adrenergic receptor): listed by LIANA mouse consensus, NicheNet v1, OmniPath ligrecextra; predicted; PMID 32196115
5. Mtnr1a (Melatonin receptor type 1A): listed by LIANA mouse consensus, NicheNet v1, OmniPath ligrecextra; predicted; PMID 32196115
6. Ackr4 (Atypical chemokine receptor 4): listed by NicheNet v1, Yuzwa 2016; predicted
7. Ccr1 (C-C chemokine receptor type 1): listed by NicheNet v1, OmniPath ligrecextra; predicted; stimulation
8. Grm7 (Metabotropic glutamate receptor 7): listed by LIANA mouse consensus, NicheNet v1; predicted
9. Ackr3 (Atypical chemokine receptor 3): listed by NicheNet v1; predicted
10. Adora1 (Adenosine receptor A1): listed by NicheNet v1; predicted
11. Adora3 (Adenosine receptor A3): listed by NicheNet v1; predicted
12. Adra2b (Alpha-2B adrenergic receptor): listed by NicheNet v1; predicted
13. Adra2c (Alpha-2C adrenergic receptor): listed by NicheNet v1; predicted
14. Agtr2 (Type-2 angiotensin II receptor): listed by NicheNet v1; predicted
15. Aplnr (Apelin receptor): listed by NicheNet v1; predicted
16. Bdkrb1 (B1 bradykinin receptor): listed by NicheNet v1; predicted
17. Bdkrb2 (B2 bradykinin receptor): listed by NicheNet v1; predicted
18. C3ar1 (C3a anaphylatoxin chemotactic receptor): listed by NicheNet v1; predicted
19. C5ar1 (C5a anaphylatoxin chemotactic receptor 1): listed by NicheNet v1; predicted
20. Casr (Extracellular calcium-sensing receptor): listed by NicheNet v1; predicted
21. Ccr2 (C-C chemokine receptor type 2): listed by NicheNet v1; predicted
22. Ccr4 (C-C chemokine receptor type 4): listed by NicheNet v1; predicted
23. Ccr5 (C-C chemokine receptor type 5): listed by NicheNet v1; predicted
24. Ccr6 (C-C chemokine receptor type 6): listed by NicheNet v1; predicted
25. Ccr7 (C-C chemokine receptor type 7): listed by NicheNet v1; predicted
26. Ccr8 (C-C chemokine receptor type 8): listed by NicheNet v1; predicted
27. Ccr9 (C-C chemokine receptor type 9): listed by NicheNet v1; predicted
28. Chrm2 (Muscarinic acetylcholine receptor M2): listed by NicheNet v1; predicted
29. Chrm4 (Muscarinic acetylcholine receptor M4): listed by NicheNet v1; predicted
30. Cnr1 (Cannabinoid receptor 1): listed by NicheNet v1; predicted
31. Cnr2 (Cannabinoid receptor 2): listed by NicheNet v1; predicted
32. Cxcr1 (C-X-C chemokine receptor type 1): listed by NicheNet v1; predicted
33. Cxcr2 (C-X-C chemokine receptor type 2): listed by NicheNet v1; predicted
34. Cxcr3 (C-X-C chemokine receptor type 3): listed by NicheNet v1; predicted
35. Cxcr4 (C-X-C chemokine receptor type 4): listed by NicheNet v1; predicted
36. Cxcr5 (C-X-C chemokine receptor type 5): listed by NicheNet v1; predicted
37. Cxcr6 (C-X-C chemokine receptor type 6): listed by NicheNet v1; predicted
38. Drd2 (Dopamine receptor D2): listed by NicheNet v1; predicted
39. Drd3 (Dopamine receptor D3): listed by NicheNet v1; predicted
40. Drd4 (Dopamine receptor D4): listed by NicheNet v1; predicted
41. Fpr1 (N-formyl peptide receptor 1): listed by NicheNet v1; predicted
42. Fpr2 (Formyl peptide receptor 2): listed by NicheNet v1; predicted
43. G5E8D5: listed by OmniPath ligrecextra; PMID 32196115
44. Gabbr1 (Gamma-aminobutyric acid type B receptor subunit 1): listed by NicheNet v1; predicted
45. Gabbr2 (Gamma-aminobutyric acid type B receptor subunit 2): listed by NicheNet v1; predicted
46. Galr1 (Galanin receptor type 1): listed by NicheNet v1; predicted
47. Galr2 (Galanin receptor type 2): listed by NicheNet v1; predicted
48. Galr3 (Galanin receptor type 3): listed by NicheNet v1; predicted
49. Gper1 (G protein-coupled estrogen receptor 1): listed by NicheNet v1; predicted
50. Gpr17 (Uracil nucleotide/cysteinyl leukotriene receptor): listed by NicheNet v1; predicted
51. Gpr18 (N-arachidonyl glycine receptor): listed by NicheNet v1; predicted
52. Gpr182: listed by ConnectomeDB2025; PMID 37554323
53. Gpr55 (G protein-coupled receptor 55): listed by NicheNet v1; predicted
54. Grm2 (Metabotropic glutamate receptor 2): listed by NicheNet v1; predicted
55. Grm3 (Metabotropic glutamate receptor 3): listed by NicheNet v1; predicted
56. Grm4 (Metabotropic glutamate receptor 4): listed by NicheNet v1; predicted
57. Grm6 (Metabotropic glutamate receptor 6): listed by NicheNet v1; predicted
58. Grm8 (Metabotropic glutamate receptor 8): listed by NicheNet v1; predicted
59. Hcar1 (Hydroxycarboxylic acid receptor 1): listed by NicheNet v1; predicted
60. Hcar2 (Hydroxycarboxylic acid receptor 2): listed by NicheNet v1; predicted
61. Hrh3 (Histamine H3 receptor): listed by NicheNet v1; predicted
62. Hrh4 (Histamine H4 receptor): listed by NicheNet v1; predicted
63. Htr1a (5-hydroxytryptamine receptor 1A): listed by NicheNet v1; predicted
64. Htr1b (5-hydroxytryptamine receptor 1B): listed by NicheNet v1; predicted
65. Htr1d (5-hydroxytryptamine receptor 1D): listed by NicheNet v1; predicted
66. Htr1f (5-hydroxytryptamine receptor 1F): listed by NicheNet v1; predicted
67. Htr5a (5-hydroxytryptamine receptor 5A): listed by NicheNet v1; predicted
68. Lpar1 (Lysophosphatidic acid receptor 1): listed by NicheNet v1; predicted
69. Lpar2 (Lysophosphatidic acid receptor 2): listed by NicheNet v1; predicted
70. Lpar3 (Lysophosphatidic acid receptor 3): listed by NicheNet v1; predicted
71. Lpar5 (Lysophosphatidic acid receptor 5): listed by NicheNet v1; predicted
72. Mchr1 (Melanin-concentrating hormone receptor 1): listed by NicheNet v1; predicted
73. Mtnr1b (Melatonin receptor type 1B): listed by NicheNet v1; predicted
74. Nmur1 (Neuromedin-U receptor 1): listed by NicheNet v1; predicted
75. Nmur2 (Neuromedin-U receptor 2): listed by NicheNet v1; predicted
76. Npbwr1 (Neuropeptides B/W receptor type 1): listed by NicheNet v1; predicted
77. Npy1r (Neuropeptide Y receptor type 1): listed by NicheNet v1; predicted
78. Npy2r (Neuropeptide Y receptor type 2): listed by NicheNet v1; predicted
79. Npy4r (Neuropeptide Y receptor type 4): listed by NicheNet v1; predicted
80. Npy5r (Neuropeptide Y receptor type 5): listed by NicheNet v1; predicted
81. Oprd1 (Delta-type opioid receptor): listed by NicheNet v1; predicted
82. Oprk1 (Kappa-type opioid receptor): listed by NicheNet v1; predicted
83. Oprl1 (Nociceptin receptor): listed by NicheNet v1; predicted
84. Oprm1 (Mu-type opioid receptor): listed by NicheNet v1; predicted
85. Oxgr1 (2-oxoglutarate receptor 1): listed by NicheNet v1; predicted
86. P2ry12 (P2Y purinoceptor 12): listed by NicheNet v1; predicted
87. P2ry13 (P2Y purinoceptor 13): listed by NicheNet v1; predicted
88. P2ry14 (P2Y purinoceptor 14): listed by NicheNet v1; predicted
89. P2ry4 (P2Y purinoceptor 4): listed by NicheNet v1; predicted
90. Ptgdr2 (Prostaglandin D2 receptor 2): listed by NicheNet v1; predicted
91. Ptger3 (Prostaglandin E2 receptor EP3 subtype): listed by NicheNet v1; predicted
92. Rxfp3 (Relaxin-3 receptor 1): listed by NicheNet v1; predicted
93. Rxfp4 (Relaxin-3 receptor 2): listed by NicheNet v1; predicted
94. S1pr1 (Sphingosine 1-phosphate receptor 1): listed by NicheNet v1; predicted
95. S1pr2 (Sphingosine 1-phosphate receptor 2): listed by NicheNet v1; predicted
96. S1pr3 (Sphingosine 1-phosphate receptor 3): listed by NicheNet v1; predicted
97. S1pr4 (Sphingosine 1-phosphate receptor 4): listed by NicheNet v1; predicted
98. S1pr5 (Sphingosine 1-phosphate receptor 5): listed by NicheNet v1; predicted
99. Sstr1 (Somatostatin receptor type 1): listed by NicheNet v1; predicted
100. Sstr2 (Somatostatin receptor type 2): listed by NicheNet v1; predicted
101. Sstr3 (Somatostatin receptor type 3): listed by NicheNet v1; predicted
102. Sstr4 (Somatostatin receptor type 4): listed by NicheNet v1; predicted
103. Sstr5 (Somatostatin receptor type 5): listed by NicheNet v1; predicted
104. Sucnr1 (Succinate receptor 1): listed by NicheNet v1; predicted
105. Tas2r108: listed by NicheNet v1; predicted
106. Tas2r114 (Taste receptor type 2 member 114): listed by NicheNet v1; predicted
107. Tas2r118: listed by NicheNet v1; predicted
108. Tas2r119 (Taste receptor type 2 member 119): listed by NicheNet v1; predicted
109. Tas2r120 (Taste receptor type 2 member 120): listed by NicheNet v1; predicted
110. Tas2r121: listed by NicheNet v1; predicted
111. Tas2r126: listed by NicheNet v1; predicted
112. Tas2r130: listed by NicheNet v1; predicted
113. Tas2r135 (Taste receptor type 2 member 135): listed by NicheNet v1; predicted
114. Tas2r136 (Taste receptor type 2 member 136): listed by NicheNet v1; predicted
115. Tas2r137: listed by NicheNet v1; predicted
116. Tas2r138: listed by NicheNet v1; predicted
117. Tas2r139: listed by NicheNet v1; predicted
118. Tas2r140 (Taste receptor type 2 member 140): listed by NicheNet v1; predicted
119. Tas2r144: listed by NicheNet v1; predicted